SMARCA5 (Homo sapiens): relations recorded in Comparative Toxicogenomics Database
This database curates links between chemicals and genes. Its gene-to-gene pairs are inferred by rule, often only because both genes are linked to the same chemical, so the cited papers may not show a direct effect.

SMARCA5 has its state changed by AQP7 [PMID 11972053, 32406909]; AQP9 [PMID 11972053, 19341753, 32406909]; AS3MT [PMID 28537708, 32406909]; CTSL [PMID 23968587, 32406909]; GSTO1 [PMID 16930657, 32406909]; PNP [PMID 12928150, 19248796, 32406909]; SLCO1B1 [PMID 16479312, 32406909].
SMARCA5 is affected by 2,4,6-tribromophenol [PMID 31675489]; 2-methylcholine [PMID 21179406]; 3,3',5,5'-tetrabromobisphenol A [PMID 31675489]; 4,4'-sulfonyldiphenol [PMID 31601247]; FR900359 [PMID 37730182]; Resveratrol [PMID 23557933]; Selenium [PMID 19244175]; Vitamin E [PMID 19244175]; all-trans-retinoic acid [PMID 17045167]; aristolochic acid A [PMID 33212167]; arsenite(3-) [PMID 32406909]; bisphenol A [PMID 37567409]; caffeine [PMID 35688186]; cisplatin [PMID 27392435]; cyclosporin A [PMID 20106945]; decabromodiphenyl ether [PMID 31675489]; doxorubicin [PMID 29803840]; formaldehyde [PMID 23649840]; fulvestrant [PMID 31601247]; gold molecular entity [PMID 34973136]; hydrogen peroxide [PMID 18951874, 21179406]; ivermectin [PMID 32959892]; lead(0) [PMID 28903495]; motexafin gadolinium [PMID 16357179]; paracetamol [PMID 21420995].
SMARCA5 is affected by piroxicam [PMID 21858171]; ribonucleotide; silicon dioxide [PMID 34973136]; sodium arsenite [PMID 28589171]; tetrahydropalmatine [PMID 20109541]; valproic acid [PMID 23179753]; zinc acetate [PMID 16357179].
SMARCA5 is in a complex with G3BP1.